Target: KATNAL2
Organism: Homo sapiens
Identifier: Q8IYT4
Protein name: Katanin p60 ATPase-containing subunit A-like 2

Regulation collected from pathway and interaction resources:
1. AR (Androgen receptor) regulates transcription of KATNAL2 [HTRIdb; PMID 20610535]

Intercellular roles and location: intracellular, plasma membrane